a delta2-tubulin (cpd48716) in ModelSEED biochemistry

formula C7H9N2O5R2, charge -1; SMILES *[NH2+][C@@H](*)C(=O)N[C@@H](CCC(=O)[O-])C(=O)[O-]

MetaCyc DELTA2-tubulin

Formed in:
- H2O + Tubulins <=> L-Glutamate + a delta2-tubulin (rxn57651)
Consumed in:
- H2O + a delta2-tubulin <=> L-Glutamate + a delta3-tubulin (rxn57933)